Organism: Vibrionales
Source: RegPrecise 3
Regulator type: Transcription factor
Regulation mode: activator (repressor)
Genomes: Vibrio vulnificus CMCP6 (39 genes); Vibrio parahaemolyticus RIMD 2210633 (44 genes); Vibrio cholerae O1 biovar eltor str. N16961 (26 genes); Photobacterium profundum SS9 (37 genes); Vibrio fischeri ES114 (50 genes); Vibrio angustum S14 (10 genes); Vibrio salmonicida LFI1238 (29 genes); Vibrio shilonii AK1 (50 genes); Vibrio splendidus LGP32 (33 genes); Vibrio harveyi ATCC BAA-1116 (40 genes)
Most common sites: TTCTACTAAAAAGGTA, TACCCCTTTAGGGTAG, TACCCCTAAAGTGGTA, TACCTCCTAAGAGGTA, TACCACTTTAGGGGTA, TACCTCTTAGGAGGTA

Regulated gene orthologs, most conserved first:
- napD (Periplasmic nitrate reductase component NapD): 10 of 10 genomes (VV20720, VPA1198, VCA0677, PBPRA0852, VF_1906, VAS14_16851, VSAL_I2367, VSAK1_22404, VS_II0599, VIBHAR_05378)
- narQ (Nitrate/nitrite sensor protein NarQ (EC 2.7.3.-)): 10 of 10 genomes (VV20719, VPA1196, VCA0675, PBPRA0850, VF_1908, VAS14_16841, VSAL_I2369, VSAK1_22414, VS_II0601, VIBHAR_05380)
- napA (Periplasmic nitrate reductase precursor (EC 1.7.99.4)): 9 of 10 genomes (VV20721, VPA1199, VCA0678, PBPRA0853, VF_1905, VAS14_16856, VSAK1_22399, VS_II0598, VIBHAR_05377)
- napB (Nitrate reductase cytochrome c550-type subunit): 9 of 10 genomes (VV20722, VPA1200, VCA0679, PBPRA0854, VF_1904, VAS14_16861, VSAK1_22394, VS_II0597, VIBHAR_05376)
- napC (Cytochrome c-type protein NapC): 9 of 10 genomes (VV20723, VPA1201, VCA0680, PBPRA0855, VF_1903, VAS14_16866, VSAK1_22389, VS_II0596, VIBHAR_05375)
- narP (Nitrate/nitrite response regulator protein NarP, LuxR family): 9 of 10 genomes (VV20718, VPA1195, PBPRA0849, VF_1909, VAS14_16836, VSAL_I2370, VSAK1_22419, VS_II0602, VIBHAR_05381)
- napF (Periplasmic nitrate reductase, ferredoxin-type protein NapF): 9 of 10 genomes (VPA1197, VCA0676, PBPRA0851, VF_1907, VAS14_16846, VSAL_I2368, VSAK1_22409, VS_II0600, VIBHAR_05379)
- nrfB (Cytochrome c-type protein NrfB precursor): 8 of 10 genomes (VV1_3034, VP1928, PBPRA1259, VF_1553, VSAL_I1998, VSAK1_05595, VS_1932, VIBHAR_02726)
- nfrC (Nitrite reductase, Fe-S center subunit): 8 of 10 genomes (VV1_3033, VP1927, PBPRA1260, VF_1552, VSAL_I1999, VSAK1_05590, VS_1931, VIBHAR_02725)
- nrfD (Nitrite reductase, NrfD component): 8 of 10 genomes (VV1_3032, VP1926, PBPRA1261, VF_1551, VSAL_I2000, VSAK1_05585, VS_1930, VIBHAR_02723)
- nrfE (Nitrite reductase, cytochrome c-type heme lyase subunit nrfE): 8 of 10 genomes (VV1_3031, VP1925, PBPRA1262, VF_1550, VSAL_I2001, VSAK1_05580, VS_1928, VIBHAR_02722)
- ccmA (ABC transporter involved in cytochrome c biogenesis, ATPase component CcmA): 8 of 10 genomes (VV1_1961, VP2223, VC2057, PBPRA0948, VF_1824, VSAL_I2281, VSAK1_03174, VIBHAR_03135)
- ccmB (ABC transporter involved in cytochrome c biogenesis, CcmB subunit): 8 of 10 genomes (VV1_1962, VP2222, VC2056, PBPRA0949, VF_1823, VSAL_I2280, VSAK1_03179, VIBHAR_03134)
- ccmC (Cytochrome c-type biogenesis protein CcmC, putative heme lyase for CcmE): 8 of 10 genomes (VV1_1963, VP2221, VC2055, PBPRA0950, VF_1822, VSAL_I2279, VSAK1_03184, VIBHAR_03133)
- ccmE (Cytochrome c-type biogenesis protein CcmE, heme chaperone): 8 of 10 genomes (VV1_1965, VP2219, VC2053, PBPRA0951, VF_1820, VSAL_I2277, VSAK1_03194, VIBHAR_03131)
- ccmF (Cytochrome c heme lyase, subunit CcmF): 8 of 10 genomes (VV1_1966, VP2218, VC2052, PBPRA0952, VF_1819, VSAL_I2276, VSAK1_03199, VIBHAR_03130)
- ccmG (Cytochrome c-type biogenesis protein CcmG/DsbE, thiol:disulfide oxidoreductase): 8 of 10 genomes (VV1_1967, VP2217, VC2051, PBPRA0953, VF_1818, VSAL_I2275, VSAK1_03204, VIBHAR_03129)
- nrfA (Nitrite reductase, cytochrome c(552)): 8 of 10 genomes (VV1_3035, VP1929, PBPRA1258, VF_1554, VSAL_I1997, VSAK1_05600, VS_1933, VIBHAR_02727)
- adhE (Alcohol dehydrogenase (EC 1.1.1.1); Acetaldehyde dehydrogenase (EC 1.2.1.10)): 7 of 10 genomes (VV1_3111, VP2121, VC2033, VSAL_I1855, VSAK1_03569, VS_0958, VIBHAR_03018)
- nrfX (Nitrite reductase, predicted component NrfX): 7 of 10 genomes (VV1_3030, VP1924, PBPRA1263, VF_1549, VSAL_I2002, VS_1927, VIBHAR_02721)
- ccmD (Cytochrome c-type biogenesis protein CcmD, interacts with CcmCE): 7 of 10 genomes (VV1_1964, VP2220, VC2054, VF_1821, VSAL_I2278, VSAK1_03189, VIBHAR_03132)
- ccmH (Cytochrome c heme lyase, subunit CcmH): 7 of 10 genomes (VV1_1968, VP2216, PBPRA0954, VF_1817, VSAL_I2274, VSAK1_03209, VIBHAR_03128)
- nrfF (Nitrite reductase, cytochrome c-type heme lyase subunit nrfF): 7 of 10 genomes (VP1923, PBPRA1264, VF_1548, VSAL_I2003, VSAK1_05575, VS_1926, VIBHAR_02720)
- aspA (Aspartate ammonia-lyase (EC 4.3.1.1)): 6 of 10 genomes (VV1_1249, VP2863, PBPRA3391, VF_2353, VSAL_I2806, VIBHAR_00154)
- moaA (Molybdenum cofactor biosynthesis protein MoaA): 6 of 10 genomes (VV1_3088, VP2096, VC1024, VF_0940, VSAK1_03680, VIBHAR_02954)
- moaC (Molybdenum cofactor biosynthesis protein MoaC): 6 of 10 genomes (VV1_3086, VP2094, VC1026, VF_0941, VSAK1_03690, VIBHAR_02952)
- moaD (Molybdenum cofactor biosynthesis protein MoaD): 6 of 10 genomes (VV1_3085, VP2093, VC1027, VF_0942, VSAK1_03695, VIBHAR_02951)
- moaE (Molybdenum cofactor biosynthesis protein MoaE): 6 of 10 genomes (VV1_3084, VP2092, VC1028, VF_0943, VSAK1_03700, VIBHAR_02950)
- nirB (Nitrite reductase large subunit (EC 1.7.1.4)): 6 of 10 genomes (VV20370, VPA0987, PBPRA1428, VF_0776, VSAK1_05765, VS_II0668)
- nirD (Nitrite reductase small subunit (EC 1.7.1.4)): 6 of 10 genomes (VV20369, VPA0986, PBPRA1427, VF_0775, VSAK1_05770, VS_II0669)
- nirC (Nitrite transporter, FNT family): 6 of 10 genomes (VV20368, VPA0985, PBPRA1426, VF_0774, VSAK1_05775, VS_II0670)
- cysG (Uroporphyrinogen-III methyltransferase (EC 2.1.1.107)): 6 of 10 genomes (VV20367, VPA0984, PBPRA1425, VF_0773, VSAK1_05780, VS_II0671)
- pflB (Pyruvate formate-lyase (EC 2.3.1.54)): 6 of 10 genomes (VV1_2098, VP0994, VF_1590, VSAL_I1955, VSAK1_00285, VS_1052)
- dcuA (C4-dicarboxylate transporter): 5 of 10 genomes (VV1_1248, VP2864, PBPRA3392, VF_2354, VIBHAR_00155)
- moaB (Molybdenum cofactor biosynthesis protein MoaB): 5 of 10 genomes (VV1_3087, VP2095, VC1025, VSAK1_03685, VIBHAR_02953)
- torY (Biotin sulfoxide reductase, cytochrome c-type): 5 of 10 genomes (VPA0127, VC1951, VF_A0189, VSAK1_18027, VIBHAR_06847)
- torZ (Biotin sulfoxide reductase): 5 of 10 genomes (VPA0128, VC1950, VF_A0188, VSAK1_18032, VIBHAR_06846)
- adhB (Alcohol dehydrogenase, iron-containing (EC 1.1.1.1)): 4 of 10 genomes (VPA0566, VSAK1_21639, VS_II0445, VIBHAR_05412)
- frdA (Fumarate reductase subunit A (EC 1.3.5.4)): 4 of 10 genomes (VC2656, VF_2334, VSAL_I2788, VS_0248)
- frdB (Succinate dehydrogenase iron-sulfur protein (EC 1.3.99.1)): 4 of 10 genomes (VC2657, VF_2335, VSAL_I2789, VS_0247)
- frdC (Fumarate reductase subunit C (EC 1.3.5.4)): 4 of 10 genomes (VC2658, VF_2336, VSAL_I2790, VS_0246)
- frdD (Fumarate reductase subunit D (EC 1.3.5.4)): 4 of 10 genomes (VC2659, VF_2337, VSAL_I2791, VS_0245)
- fnr (Fumarate and nitrate reduction regulatory protein, Crp family): 4 of 10 genomes (VC1434, VF_1308, VSAL_I1571, VSAK1_11585)
- torE (Trimethylamine N-oxide reductase, component TorE): 4 of 10 genomes (VF_A0297, VAS14_04593, VSAK1_04362, VS_2005)
- torC (Trimethylamine N-oxide reductase, component TorC): 4 of 10 genomes (VF_A0298, VAS14_04598, VSAK1_04367, VS_2004)
- torA (Trimethylamine N-oxide reductase, component TorA): 4 of 10 genomes (VF_A0299, VAS14_04603, VSAK1_04372, VS_2003)
- nrtC (Nitrate ABC transporter, substrate-binding protein): 3 of 10 genomes (VV20393, VPA1058, VIBHAR_05588)
- nrtB (Nitrate ABC transporter, permease protein): 3 of 10 genomes (VV20392, VPA1057, VIBHAR_05589)
- nrtD (Nitrate ABC transporter, ATP-binding protein): 3 of 10 genomes (VV20391, VPA1056, VIBHAR_05590)
- nirB4 (Nitrite reductase large subunit (EC 1.7.1.4)): 3 of 10 genomes (VV20390, VPA1055, VIBHAR_05591)
- nirD4 (Nitrite reductase large subunit (EC 1.7.1.4)): 3 of 10 genomes (VV20389, VPA1054, VIBHAR_05592)
- nirB3 (Nitrite reductase large subunit (EC 1.7.1.4)): 3 of 10 genomes (PBPRA2525, VSAK1_03730, VS_II1026)
- pckA (Phosphoenolpyruvate carboxykinase (EC 4.1.1.49)): 3 of 10 genomes (PBPRA3485, VF_2478, VSAL_I2928)
- dmsD (Dimethyl sulfoxide reductase chaperone protein dmsD): 3 of 10 genomes (PBPRB0331, VF_A0083, VSAK1_04545)
- dmsX (Predicted ferredoxin): 3 of 10 genomes (PBPRB0332, VF_A0084, VSAK1_04550)
- dmsA (Dimethyl sulfoxide reductase, chain A (EC 1.8.99.-)): 3 of 10 genomes (PBPRB0330, VF_A0082, VSAK1_04530)
- nirB2 (Nitrite reductase large subunit (EC 1.7.1.4)): 3 of 10 genomes (PBPRA2523, VSAK1_03745, VS_II1027)
- nirD2 (Nitrite reductase small subunit (EC 1.7.1.4)): 3 of 10 genomes (PBPRA2522, VSAK1_03750, VS_II1028)
- narK2 (Nitrate/nitrite antiporter): 3 of 10 genomes (PBPRA2521, VSAK1_03755, VS_II1029)
- cysG2 (Uroporphyrinogen-III methyltransferase (EC 2.1.1.107)): 2 of 10 genomes (PBPRA2524, VSAK1_03740)
- dmsB (Dimethyl sulfoxide reductase, chain B (EC 1.8.99.-)): 2 of 10 genomes (VF_A0081, VSAK1_04535)
- dmsC (Dimethyl sulfoxide reductase, chain C (EC 1.8.99.-)): 2 of 10 genomes (VF_A0080, VSAK1_04540)
- VS_1929 (Hypothetical protein): 1 of 10 genomes (VS_1929)

Regulog: NarP - Vibrionales
Biological process: Nitrate and nitrite respiration
Effector: Nitrite; Nitrate
Regulator family: LuxR
